An autophagy-related protein Becn2 regulates cocaine reward behaviors in the dopaminergic system.
Source: Biofactoid, through Pathway Commons. Organism: Homo sapiens.
Genes (3): BECN2, DRD2, GPRASP1
The pairs below are inferred automatically from reactions and complexes. Any citations are for those, not for the pair itself.

Network:
- Found in complexes with one another: DRD2, GPRASP1.
- BECN2 interacts with DRD2; GPRASP1 [PMID 23954414].